XMP biosynthesis via de novo pathway in Halalkalibacterium halodurans (strain ATCC BAA-125 / DSM 18197 / FERM 7344 / JCM 9153 / C-125) (Bacillus halodurans)

Class: Purine metabolism

Sub-pathway: XMP from IMP
Step 1 of 1: Inosine-5'-monophosphate dehydrogenase, gene guaB (BH0020), UniProt Q9KGN8, EC 1.1.1.205
  IMP + NAD(+) + H2O = XMP + NADH + H(+) [RHEA:11708]
  Cofactors: K(+)
  Regulation: Mycophenolic acid (MPA) is a non-competitive inhibitor that prevents formation of the closed enzyme conformation by binding to the same site as the amobile flap. In contrast, mizoribine monophosphate (MZP) is a competitive inhibitor that induces the closed conformation. MPA is a potent inhibitor of mammalian IMPDHs but a poor inhibitor of the bacterial enzymes. MZP is a more potent inhibitor of bacterial IMPDH.
  Function: Catalyzes the conversion of inosine 5'-phosphate (IMP) to xanthosine 5'-phosphate (XMP), the first committed and rate-limiting step in the de novo synthesis of guanine nucleotides, and therefore plays an important role in the regulation of cell growth.
  Evidence for the pathway: by sequence model
